Cetirizine
Mus musculus, Comparative Toxicogenomics Database, MeSH D017332

Cetirizine results in decreased expression of mRNA:
- Abcb11, Apoe, Mlxipl (PMID 24852568)

Cetirizine results in decreased expression of protein:
- Il4 (PMID 19672097)

Interactions in context:
- APOE gene mutant form inhibits the reaction [Cetirizine results in decreased expression of MLXIPL mRNA] (PMID 24852568)
- APOE protein results in decreased susceptibility to [Dietary Fats co-treated with Cetirizine] (PMID 24852568)
- [Cetirizine co-treated with Dietary Fats co-treated with APOE gene mutant form] results in decreased expression of CCL23 protein (PMID 25020133)
- [Cetirizine co-treated with Dietary Fats co-treated with APOE gene mutant form] results in decreased expression of CKM protein (PMID 25020133)
- [Cetirizine co-treated with Dietary Fats co-treated with APOE gene mutant form] results in decreased expression of CXCL1 protein (PMID 25020133)
- [Cetirizine co-treated with Dietary Fats co-treated with APOE gene mutant form] results in increased expression of NOS2 mRNA (PMID 25020133)
- [Cetirizine co-treated with Dietary Fats co-treated with APOE gene mutant form] results in increased expression of NOS3 mRNA (PMID 25020133)

Effects on cell and tissue processes:
- [Cetirizine co-treated with Dietary Fats co-treated with APOE gene mutant form] results in decreased positive regulation of macrophage differentiation, in Aorta (PMID 25020133)
- Cetirizine results in decreased triglyceride biosynthetic process, in Serum (PMID 24852568)
